Pathway figure: Identification of Regulatory Functions of LncRNAs Associated With T. circumcincta Infection in Adult Sheep
Paper: Identification of Regulatory Functions of LncRNAs Associated With T. circumcincta Infection in Adult Sheep. Praveen Krishna Chitneedi, et al. Front Genet. 2021;12:685341. PMC8236958, F6
Text mining of the figure suggests these Homo sapiens genes: SRC, GER, RHO, GAL, CD44

Caption: “RhoGDI Signaling canonical pathway” from IPA, was the top enriched pathway with genes from GNM ‘yellow’ with z-score = 2.33. This figure is adapted from Ingenuity Pathway Analysis®.
